Organism: Homo sapiens
Source: UniProt keyword, keyword

Members (10):
- ADCY1, ADCY10, ADCY2, ADCY3, ADCY4, ADCY5, ADCY6, ADCY7, ADCY8, ADCY9

Category: cAMP biosynthesis